Organism: Homo sapiens

Ligands in cell-cell communication lists:
1. WNT3 (Proto-oncogene Wnt-3): listed by CellCall (via LIANA), CellChatDB (via LIANA), CellChatDB v2, ICELLNET v2, LIANA consensus, OmniPath ligrecextra; WNT signalling; secreted signaling; KEGG: hsa04310; Wnt pathway; PMID 23209147, 28733458
2. WNT3A (Protein Wnt-3a): listed by CellCall (via LIANA), CellChatDB (via LIANA), CellChatDB v2, ICELLNET v2, LIANA consensus, OmniPath ligrecextra; WNT signalling; secreted signaling; KEGG: hsa04310; Wnt pathway; PMID 23209147, 28733458
3. WNT7A (Protein Wnt-7a): listed by CellCall (via LIANA), CellChatDB (via LIANA), CellChatDB v2, ICELLNET v2, LIANA consensus, OmniPath ligrecextra; WNT signalling; secreted signaling; KEGG: hsa04310; Wnt pathway; PMID 23209147, 18567805
4. WNT7B (Protein Wnt-7b): listed by CellCall (via LIANA), CellChatDB (via LIANA), CellChatDB v2, ICELLNET v2, LIANA consensus, OmniPath ligrecextra; WNT signalling; secreted signaling; KEGG: hsa04310; Wnt pathway; PMID 23209147, 28733458
5. WNT9A (Protein Wnt-9a): listed by CellCall (via LIANA), CellChatDB (via LIANA), CellChatDB v2, ICELLNET v2, LIANA consensus, OmniPath ligrecextra; WNT signalling; secreted signaling; KEGG: hsa04310; Wnt pathway; PMID 23209147, 28733458
6. WNT9B (Protein Wnt-9b): listed by CellCall (via LIANA), CellChatDB (via LIANA), CellChatDB v2, ICELLNET v2, LIANA consensus, OmniPath ligrecextra; WNT signalling; secreted signaling; KEGG: hsa04310; Wnt pathway; PMID 23209147, 28733458
7. WNT1 (Proto-oncogene Wnt-1): listed by CellCall (via LIANA), CellChatDB (via LIANA), CellChatDB v2, LIANA consensus, OmniPath ligrecextra; WNT signalling; secreted signaling; KEGG: hsa04310; PMID 23209147
8. WNT10A (Protein Wnt-10a): listed by CellCall (via LIANA), CellChatDB (via LIANA), CellChatDB v2, LIANA consensus, OmniPath ligrecextra; WNT signalling; secreted signaling; KEGG: hsa04310; PMID 23209147
9. WNT10B (Protein Wnt-10b): listed by CellCall (via LIANA), CellChatDB (via LIANA), CellChatDB v2, LIANA consensus, OmniPath ligrecextra; WNT signalling; secreted signaling; KEGG: hsa04310; PMID 23209147
10. WNT16 (Protein Wnt-16): listed by CellCall (via LIANA), CellChatDB (via LIANA), CellChatDB v2, LIANA consensus, OmniPath ligrecextra; WNT signalling; secreted signaling; KEGG: hsa04310; PMID 23209147
11. WNT2 (Protein Wnt-2): listed by CellCall (via LIANA), CellChatDB (via LIANA), CellChatDB v2, LIANA consensus, OmniPath ligrecextra; WNT signalling; secreted signaling; KEGG: hsa04310; PMID 23209147
12. WNT2B (Protein Wnt-2b): listed by CellCall (via LIANA), CellChatDB (via LIANA), CellChatDB v2, LIANA consensus, OmniPath ligrecextra; WNT signalling; secreted signaling; KEGG: hsa04310; PMID 23209147
13. WNT4 (Protein Wnt-4): listed by CellCall (via LIANA), CellChatDB (via LIANA), CellChatDB v2, LIANA consensus, OmniPath ligrecextra; WNT signalling; secreted signaling; KEGG: hsa04310; PMID 23209147
14. WNT6 (Protein Wnt-6): listed by CellCall (via LIANA), CellChatDB (via LIANA), CellChatDB v2, LIANA consensus, OmniPath ligrecextra; WNT signalling; secreted signaling; KEGG: hsa04310; PMID 23209147
15. WNT8A (Protein Wnt-8a): listed by CellCall (via LIANA), CellChatDB (via LIANA), CellChatDB v2, LIANA consensus, OmniPath ligrecextra; WNT signalling; secreted signaling; KEGG: hsa04310; PMID 23209147
16. WNT8B (Protein Wnt-8b): listed by CellCall (via LIANA), CellChatDB (via LIANA), CellChatDB v2, LIANA consensus, OmniPath ligrecextra; WNT signalling; secreted signaling; KEGG: hsa04310; PMID 23209147
17. WNT5B (Protein Wnt-5b): listed by ICELLNET (via LIANA), LIANA consensus
18. APCDD1 (Protein APCDD1): listed by OmniPath ligrecextra; inhibition
19. BAMBI (BMP and activin membrane-bound inhibitor homolog): listed by OmniPath ligrecextra; stimulation
20. RNF43 (E3 ubiquitin-protein ligase RNF43): listed by OmniPath ligrecextra; inhibition
21. ZNRF3 (E3 ubiquitin-protein ligase ZNRF3): listed by OmniPath ligrecextra; inhibition

Receptor: FZD10+LRP5